SoxR regulon
Aeromonas hydrophila subsp. hydrophila ATCC 7966, RegPrecise 3

Biological process: Superoxide stress response
Effector: Paraquat
Regulator family: MerR
Regulator locus tag: AHA_2710
Regulog: SoxR - Psychromonadaceae/Aeromonadales
Regulator type: Transcription factor
Regulation mode: activator (repressor)
Size: 1 genes in 1 operons
Method: comparative genomics reconstruction; positions are relative to the first gene's start codon

Regulated operons:
- AHA_2711. Site: ACCTCAAGTTAGCTTTAACT at -61 (score 5.3). Genes: AHA_2711: hypothetical protein.
